KCNA7: pathway-derived functional interactions
Reactome functional interaction network. Organism: Homo sapiens.

KCNA7 is functionally linked, without direction, to [same complex] KCNAB1, KCNAB2, KCNAB3.